Organism: Homo sapiens
Source: HGNC, mainclass

Members (5):
LILRB1, LILRB2, LILRB3, LILRB4, LILRB5

Category: Inhibitory leukocyte immunoglobulin like receptors